Caption: Metabolic flux regulation downstream of p-coumaroyl-CoA in Lithocarpus litseifolius. Metabolic flux was mainly pulled and driven into the DHC pathway through highly expressed LlCCR and high catalytic efficiency of phloretin glucosyltransferase in tender leaves, and primarily entered into lignin pathway through highly expressed LlHCT in growing stems. The flux was indicated by the line width of the arrows. HCT, hydroxycinnamoyl-CoA:shikimate/quinate hydroxycinnamoyl transferase; C3H, coumarate 3 hydroxylase; CSE, caffeoyl shikimate esterase; 4CL, 4-coumaric acid:CoA ligase; CCoAOMT, caffeoyl CoA O-methyltransferase; F5H, ferulate 5-hydroxylase; COMT, caffeate O-methyltransferase; CAD, cinnamyl alcohol dehydrogenase; CHS, chalcone synthase; CHI, chalcone isomerase; CCR, cinnamoyl-CoA reductase; DBR, double-bond reductase; ALDH, aldehyde dehydrogenase; P2’GT, phloretin 2′-O glucosyltransferase; P4'GT, phloretin 4′-O-glucosyltransferase
Paper: Study on biosynthesis pathway and accumulation mechanism of the dihydrochalcones in Lithocarpus litseifolius. Yu-Si Yang, et al. Hortic Res. 2026 Jun;13(6). PMC13249509, F9
Pathway figure: Metabolic flux regulation downstream of p-coumaroyl-CoA in Lithocarpus litseifolius
